sanggenon D
Sus scrofa, Comparative Toxicogenomics Database, MeSH C000630879

Sanggenon D results in decreased activity of protein:
- PNLIP (PMID 30032067)

Interactions in context:
- sanggenon D inhibits the reaction [PNLIP protein results in increased hydrolysis of 4-methylumbelliferyl oleate] (PMID 30032067)
